Glutamine-synthetase-adenylyl-Tyr (cpd36176) in ModelSEED biochemistry

formula C19H21N6O8PR2, charge 0; SMILES *[NH2+][C@@H](Cc1ccc(OP(=O)([O-])OC[C@H]2O[C@@H](n3cnc4c(N)ncnc43)[C@H](O)[C@@H]2O)cc1)C(*)=O

Synonyms: L-tyrosine-O-adenyl residue; a [glutamine synthetase]-O4-(5'-adenylyl)-L-tyrosine; a [protein] tyrosine adenylate; a [protein]-O-(5'-adenylyl)-L-tyrosine; a [protein]-L-tyrosine adenylate; an O-(5'-adenylyl)-L-tyrosyl-[protein]

MetaCyc Glutamine-synthetase-adenylyl-Tyr, Protein-tyrosine-adenylate; ChEBI 83624

Formed in:
- ATP + GLYCOGENIN <=> PPi + Glutamine-synthetase-adenylyl-Tyr (rxn47017, EC 2.7.7.42)
- ATP + Protein-Tyrosines <=> PPi + Glutamine-synthetase-adenylyl-Tyr (rxn57497)
Consumed in:
- Phosphate + Glutamine-synthetase-adenylyl-Tyr <=> ADP + GLYCOGENIN (rxn48511, EC 2.7.7.89)